Pathway figure: Pathway interaction network showing relationships between key KEGG pathways and regulatory genes
Paper: Integrative transcriptomic meta-analysis reveals conserved transcriptional signatures and predictive biomarkers for active tuberculosis: a pathway-based machine learning approach. Tingting Li, et al. Front Microbiol. 2026 Apr 01;17(NA). PMC13079564, F14
Text mining of the figure suggests these Homo sapiens genes: HLA-DRB1, HLA-DRA, TLR4, NFKB1, RELA

Caption: Pathway interaction network showing relationships between key KEGG pathways and regulatory genes. Pathway nodes (large circles) Represent tuberculosis (hsa05152), antigen processing and presentation (hsa04612), and NF-κB signaling (hsa04064). Gene nodes (smaller circles) represent key regulatory genes, colored by their association with respective pathways. Edge types indicate different interaction types: pathway crosstalk (thick arrows), gene-pathway regulation (medium arrows), and gene–gene interactions (dashed lines). This network visualization reveals the interconnected nature of TB-associated pathways and identifies key regulatory nodes
